Summary of the effects of HCMV infection on the Notch signaling pathway
Human Cytomegalovirus Infection Dysregulates the Localization and Stability of NICD1 and Jag1 in Neural Progenitor Cells. Xiao-Jun Li, et al. J Virol. 2015 Jul 1;89(13):6792-6804. PMC4468470, F8

Summary of the effects of HCMV infection on the Notch signaling pathway. (A) HCMV infection regulates NICD1 and Jag1. The decreased levels of Jag1 and Notch1 on the membranes of infected cells directly affects the cell-cell interactions between the signaling (sending and receiving) cells. The degradation and accumulation of NICD1 in cytoplasm will block the translocation to the nucleus for activation of downstream genes, which will also affect the activation of the Notch signaling pathway. (B) HCMV infection dysregulates NICD1 and Jag1 and affects the proliferation and differentiation of NPCs.

Text mining of the figure suggests these Homo sapiens genes: JAG1, RBPJ, SGCG, NOTCH1
